# Inner membrane transporter rhtA (rhtA, b0813, UniProt P0AA67)

Organism: Escherichia coli K-12 MG1655
Location: Cell inner membrane; Multi-pass membrane protein
General function: Involved in transport
Specific function: Specific function unknown

## Metabolites
Hydrogen ion; L-Homoserine; L-Threonine

## Gene Ontology
Component: cell part; membrane

## References
PMID 9278503, PMID 15919996, PMID 16738553, PMID 8021175, PMID 8905232